Curated chemical-gene interactions, Comparative Toxicogenomics Database
Organism: Kryptolebias marmoratus

The compound results in decreased expression of mRNA:
- CLOCK (PMID 24726801)

Compound: Estrogens (MeSH D004967)
